Exodeoxyribonuclease VII complex
Organism: Escherichia coli K-12
Complex Portal accession: CPX-4005
Also called: xseAB complex; Exonuclease VII complex; ExoVII complex; xseAB endonulease complex
Assembly: Heteropentamer

Single-strand DNA-specific exodeoxyribonuclease which possesses dual polarity, degrading both 3-prime and 5-prime ends, in a processive reaction. The products of the reaction are oligonucleotides, 4-12 nucleotides in length, which are then degraded further into small acid-soluble oligonucleotides. The complex can digest into the duplex region, probably the result of the 'breathing' of the duplex to form single-stranded termini. Mediates mismatch repair by aborting frameshift and template-switch mutations in a manner partially redundant with 3-prime exonuclease, sbcB (P04995).

Properties: Possesses two subunits, a large catalytic subunit (xseA) at 53 kD and a smaller subunit (xseB) at 10 kD, with the stoichometry 1: 4. The genes in E. coli are encoded by unlinked loci, xseA and xseB.

Gene Ontology: DNA catabolic process (GO:0006308); exodeoxyribonuclease VII activity (GO:0008855); exodeoxyribonuclease VII complex (GO:0009318); single-stranded DNA binding (GO:0003697); mismatch repair (GO:0006298)

Components:
1. xseA (Exodeoxyribonuclease 7 large subunit, UniProt P04994), 1 copy
2. xseB (Exodeoxyribonuclease 7 small subunit, UniProt P0A8G9), 4 copies

EC: 3.1.11.6
Evidence: biological system reconstruction evidence based on inference from background scientific knowledge used in manual assertion (ECO:0005547)
References: PMID 26442508